Pathway figure: MiRNA-mRNA regulatory networks in adenoid cystic carcinoma (ACC)
Paper: Transcriptome analyses identify hub genes and potential mechanisms in adenoid cystic carcinoma. Hong-Bing Liu, et al. Medicine (Baltimore). 2020 Jan;99(2):e18676. PMC6959903, F6
Candidate Homo sapiens genes, from OCR of the figure and alias matching: CDK1, CCNB2, ANLN, CENPF, TOP2A

Caption: MiRNA-mRNA regulatory networks in adenoid cystic carcinoma (ACC). (A) MiRNA-mRNA regulatory networks. (B) Bubble graph for TOP 20 Kyoto Encyclopedia of Genes and Genomes (KEGG) pathway enrichment analysis of predicted miRNAs.
